CM_PM19804630_MB4::Activation_PI3K (Virtual Cell model, repository virtualcell/vcdb)

cloned from 'CM_PM19804630_MB4::Activation_PI3K' owned by user PraneetDangol
cloned from 'CM_PM19804630_MB4::Activation_PI3K' owned by user ModelBrick
cloned from 'Agarwal CM-PM-MB2::Orton2009 - ModelBrick_P13K' owned by user savi06
cloned from 'Orton2009 - ModelBrick_P13K' owned by user mblinov
cloned from 'Orton2009 - ModelBrick_P13K' owned by user cab15130


Species
- species_0: symbol LR; initial 0
- species_4: symbol Ras_act; initial 0
- species_14: symbol PI3K_act; initial 0
- species_15: symbol PI3K; initial 120000

Reactions
1. PI3K_Activation_EGFR: species_15 => species_14
   modifier: species_0 (raises the rate)
   rate = (Kcat_act * LR * PI3K / (km_act + PI3K))
   in cell
2. PI3K_Activation_Ras: species_15 => species_14
   modifier: species_4 (raises the rate)
   rate = (Kcat_PI3Kact * Ras_act * PI3K / (km_PI3K_act + PI3K))
   in cell
3. PI3K_Deactivation: species_14 => species_15
   rate = (k1_act * PI3K_act)
   in cell

Parameters
Kcat_act = 10.6737 min-1; km_act = 184912 mmol.ml-1; km_PI3K_act = 272056 mmol.ml-1; Kcat_PI3Kact = 0.0771067 min-1; k1_act = 0.005 min-1